MNXR145147: Glucuronate isomerase (D-galacturonate)

Reaction: H(+) (MNXM1) + aldehydo-D-galacturonate (MNXM736226) = D-Tagaturonate (MNXM728349)
Mass and charge balanced.
Compounds:
- H(+) (MNXM1; mnx:PROTON), H, charge 1, SMILES [H+]
- aldehydo-D-galacturonate (MNXM736226; chebi:12952), C6H9O7, charge -1, SMILES O=C[C@H](O)[C@@H](O)[C@@H](O)[C@H](O)C(=O)[O-]
- D-Tagaturonate (MNXM728349; keggC:C00558), C6H10O7, charge 0, SMILES O=C(O)[C@H]1OC(O)(CO)[C@@H](O)[C@H]1O
EC numbers: 5.3.1.12 (glucuronate isomerase)

The same reaction in each source database:
- BiGG GUI2 (Glucuronate isomerase (D-galacturonate)): D-Tagaturonate = D-Galacturonate
